Organism: Homo sapiens

Complexes listed under this subunit:
[this subunit] x2 [PDB; PDB:6ixf, PDB:6ixg]

Subunit: SH3BP5